# Cp190 (Centrosomal protein 190kD) (part 3 of 3)

Organism: Drosophila melanogaster
Source: DroID transcription factor to gene interactions

Targets from modENCODE-24-JAN-11, continued:
MED23, Nup107, KdelR, Ptp61F, CG2964, CNBP, Hmt-1, RhoGAP92B, CrebA, Serinc, CG14777, Atxn7, SNRPG, eIF2A, Zyx, cg, CG9018, CG15814, Cdc45, CG10359, PICK1, CG31211, CanB2, MFS15, CG11436,
Npc2a, Mesh1, CG34224, Tim17a1, Drsl3, Rpn1, CG14803, CG10479, pn, otk, Amacr, CG1983, nanos, CG9801, CG4558, nebu, Spf30, Rh3, Prx3, RpS26, Prip, slmb, Trl, SuUR, CG13334,
CG6966, CG13002, CG3918, TwdlD, Alg12, ClpX, Echs1, CG32554, tkv, Josd, CG15098, IntS6, HBS1, fzr, CG30156, CG8441, CG11007, uri, CG13653, CG14440, crm, Gdap1, Atx2, sqd, Gclm,
TrpRS, CG11349, CG6908, drongo, eIF2alpha, CG6685, HisCl1, GlcAT-P, CG8774, CG12056, cathD, CG15435, CG3632, CG4133, CheA29a, par-6, ND-B22, RPA1, cdi, mon2, osp, RNF220, aru, ytr, Vap33,
Pi3K68D, pk, CG13917, CG8006, Hmgcr, CG18418, Sap30, PCNA2, Rtc1, ND-49, Bem46, Pgant7, Usp1, CG1307, ash1, CG31523, CG4338, Fancm, Pect, CG10019, CG15533, Tgi, CG32573, c11.1, Sarm,
TfIIFalpha, ClC-b, CG5697, CG32695, CG11906, Sirt6, CG33465, Trm7-34, ix, Nop60B, Adat1, CG17404, CG4751, EDTP, CysRS-m, CG17078, RpL3, T3dh, CG6766, CG6724, CG42534, Bug22, Nop10, SmB, not,
CG9471, CaMKII, PCNA, mRpL34, CG33080, Cdc2rk, lmgA, CG11180, Larp7, CG13116, BuGZ, CG11883, ATPsynbeta, CG17249, CG8191, Pop1, Nse4, Dscam4, htt, HEATR2, CG4572, Wdr37, Prx4, bgcn, ball,
Apc2, wash, CG34132, Iris, CG33269, rush, CCHa1, Rich, WRNexo, CG17977, GNBP1, mRpL12, CG11696, CG32436, CG10195, Pat1, Stt3A, CG10492, CG5641, ergic53, Epp, Adck1, Taf13, CG8617, gus,
CG17544, Cdc23, PIG-A, Acox3, csw, POLDIP2, abs, CG8067, mth, Chi, Mipp1, sowah, bmm, srl, Bsg, Cog7, Kap-alpha3, CG34002, Nep7, Hgsnat, CG6136, Reepl1, fand, Ntan1, l(1)G0004,
Rev1, CG7275, RpS11, CG11263, CG12926, cutlet, Cyp308a1, GluClalpha, CG6429, Sas10, CG5676, Mbs, CG1632, CG4119, CG12863, UQCR-Q, CG2121, Naam, ClpP, CG13454, eIF3k, Mtch, e(y)2b, CG3408, ACOX1,
CAP, FBgn0000556, TAF1C-like, bip1, CG30183, eEF2, CG5704, CG8837, HIP, COX7A, Fie, tef, Neb-cGP, CG33523, Khc, promL, Coop, Pop4, caps, CG10333, mip40, prom, beta4GalNAcTB, CG13806, ICA69,
RhoGAP93B, Fur1, tej, Cul4, Vti1a, cmb, Msp300, CG17834, Ir92a, CG8414, CG3823, CCKLR-17D3, pippin, grn, hng2, Kdm2, Pgm2a, CG7299, cno, cyc, ZC3H3, Nup35, rictor, CG5937, CG7115,
crol, frc, Cbp20, Ada, CG10907, CG4676, CG12702, Cerk, mRpL16, noi, Parg, Gnptab, l(3)L1231, CG1463, Trs23, CG32939, Patronin, CG33995, DNAlig4, Atg4b, CG17721, FBgn0029082, Mtpbeta, RhoGEF4, FBgn0024977,
Golgin84, inaE, Mccc1, SrpRbeta, CG3862, beg, CG10898, CG4887, l(2)efl, vers, DptA, CG12795, RpL18, sev, sced, mei-9, CG17883, lncRNA:CR32582, Csl4, CG17375, CG34293, CG32536, CG12104, trx, Eaf,
blot, Git, dpr2, CG12948, CG34342, Cap-D2, sp3, qsm, Fbl6, CG11694, CG5708, CG6325, Taf1, CG8001, Tsp39D, CG9953, CG2790, mthl8, Nemp, ATPsynE, JMJD7, ATPsyngamma, CG14969, Mfap1, Tektin-C,
Scgalpha, MED15, Dad1, Cwc25, CG33703, CG15025, Ugt36A1, cher, CG1764, Scsalpha2, Drsl5, Atf3, pot, Rbpn-5, CG31251, Fam92, Spx, CG11839, Tg, CG7997, VhaM9.7-c, ChLD3, babo, chico, Icmt,
twr, CG10383, CG3040, Bdbt, CycD, CG7611, CG34417, eIF4E7, CG13014, CG5116, sax, eas, FBgn0014002, Cypl, Ipo9, CG7987, scramb1, CG34034, alpha-Est3, Sar1, Obp56b, CG33514, gny, Buffy, loaf,
Phax, RpS14a, CG7706, Orp8, oxt, RpL37-1, r, CG31457, SKIP, Ercc1, CG8188, e(r), Saysd1, Fur2, bbx, CG17010, Nthl1, CG15014, MED16, CG10116, CG3907, beat-IIIc, Cep97, Pp2C1, eIF3j,
ImpE3, CG32269, mrva, Gorab, CG11498, CG32640, RpL27, FBgn0261381, CG18476, Grx1, Dis3l2, eRF3, Psf3, STUB1, CG33506, HP1b, Cpr47Ee, Aos1, Gr28b, UBL3, CG8004, brm, CG2124, Orc6, hebe,
dah, Dus1, Fit1, Rfk, CG18004, piwi, nan, Pp1-87B, bgm, ex, Sec24CD, CG10616, nito, msl-2, PIG-B, SCaMC, Sfp24Ba, Phf7, CG30109, Efa6, CG3437, CG34195, CG14232, ovm, Ciz1,
vap, CG14641, Arp2, Spn31A, Polr2E, lin-52, mav, RYa-R, Tmhs, CG31937, crq, CG16787, Nab2, CG11099, CG6785, Sgf29, Actn3, Np, hang, CG4199, CG12096, CG8611, Cap-G, CG13585, Arl2,
RabGGTb, wmd, ari-2, slv, CG12811, Cpr, gd, Rrp40, CG9784, GalT1, CG33229, Gyf, pbl, CG14118, DCTN5-p25, CG6106, CG34166, Ipk1, l(3)73Ah, CG12499, dgt2, CG3386, fzy, CG7460, CG31510,
Sry-delta, Trpml, tacc, CG8401, CG16736, Cad74A, CG8036, asRNA:CR42254, Tnpo-SR, CG6927, Trpm, Prosbeta6, Gyc76C, bcn92, Pex3, CG2681, ReepB, CG9945, CG9289, Dup99B, pps, CG34355, simj, FBgn0019643, COX7AL,
cnc, Taf12, orb, rux, Hsp110, Sras, Gr98d, CG4627, CG31287, Ubr1, bdwf, LPCAT, Tomosyn, CG3961, RabX6, TORIP, CG3939, Pkc98E, car, Gr39a, beta-Spec, CG14990, CG1986, CG7182, CG7488,
eEF1delta, CG7222, Lcp2, ppk13, mRpL13, wech, CG7881, Trs20, meep, PAN3, Rat1, Dcr-1, l(2)k09913, S6k, CG5199, Prp4k, Asx, Polr2I, Ist1, CG7408, CG33702, hfw, CG9550, dome, Rab21,
CG32700, CG8927, CG15914, CG7568, Mst84Dd, Spt6, CG14609, Wdr82, Nup54, Xpc, p, DPCoAC, CG33775, AOX3, snsl, Rpn8, mRpL49, CG6310, sws, Pc, BicD, alien, UbcE2H, CG13377, CG5359,
Alg1, B4, CG9630, CG13912, CG10465, CG32086, Rab5, CG6294, tank, pum, fax, escl, CG30161, CG7963, Dlg5, CG17625, Secp43, su(sable), GM130, CG4927, CG6937, CG10669, CG33278, MCTS1, dpr16,
Vsp37A, Lsd-1, Meltrin, CG12849, CG10565, CG33932, CG31021, Poc1, for, dmrt93B, CG4709, CG5758, Nagk, cerv, hiw, tay, CG7650, 5-HT7, Aptx, CG33096, CG10949, dlg1, elm, CG34290, CG17816,
CG31370, Ppcs, etaTry, Sfp24F, CG2321, Atg18a, AsnRS, Nop56, FBgn0261613, Ziz, CG33169, dock, spartin, CG42322, CG31224, CG13720, CG42518, Mic26-27, CG31139, Rbp9, CG10646, CG7724, step, Su(P), fusl,
CG7655, CG15208, CG9853, FBgn0037636, CG10165, CG9346, SmydA-3, Pop2, CG14207, CG32590, scra, ACXD, CG7044, Ide, Tango6, Prosalpha4T2, CG33469, Alg11, CG14907, CR30374, CG10943, CG9399, mora, FASN1, ea,
Pcif1, dwg, CG5646, Pde8, bond, CG11674, Kdm3, atl, Claspin, CG42553, Tsp66E, Kdm5, SCCRO3, Ubc10, CG17202, Marc, CG11723, JMJD6, Lamtor2, HLH4C, PNUTS, CG11791, Cyp6u1, CG11247, CG12012,
Sugb, CkIalpha, Stlk, Mnn1, mRpS23, Sirt1, CG12895, slo, CG12129, M6, tamo, Ppox, l(2)05714, Ntf-2r, Slimp, FBgn0025286, zuc, CG5339, CG4622, prod, CG9300, CG42307, CG8314, Mettl2, eIF2Bdelta,
CG12241, Irp-1B, CG33155, Mps1, CG3165, l(2)k10201, CG9992, Eglp2, vih, mRRF2, CG10332, CG14543, lectin-37Da, CG8728, CG18190, CG32112, wrd, Spn38F, CG3740, CG9672, Lamtor5, CG12984, CG8272, Sfp24Bd, Gmap,
Uch-L5, rg, GatA, FBgn0262511, Socs44A, CG33158, CG6983, Pif1, svr, Tm1, CG15120, GLS, Sec61gamma, CG33099, CG33627, RpS16, GluProRS, parvin, CG13856, IntS11, l(3)87Df, Crag, rept, CG3566, CG1440,
dl, Baldspot, CG14854, CG7747, Hmt4-20, CG5026, eEF1gamma, CG34007, Prtl99C, CG30094, CG5346, CG11456, hook, CG10809, CG9302, CG34313, CG3402, CG7841, Hr4, Polr3G, CG18787, Tom7, CG31800, TyrRS, CG13380,
CG17349, Ino80, TotE, CG15196, CG15387, CG18789, CG3558, Tango9, Nipped-B, Rrp5, comm3, Set8, CG10274, stmA, sqh, CG31922, Ttc19, Tti1, path, CG11125, Jra, FucTA, pnut, CG10927, Acox57D-p,
sgll, CG31688, CG13326, eEF1alpha2, NPF, CG10602, D19A, CG12010, Brf, tinc, CG15237, Mtap, MED14, barr, daw, Dlip3, cl, Polr3A, CG43367, Ube3a, Cyp12c1, CG7370, Hus1-like, CG6271, Nazo,
MtnA, mthl9, UGP, CG1965, Ran, Nmt, CG14881, RpS19a, CG14834, CG18581, Nnf1a, CG18870, Pdcd4, PpV, p120ctn, mRpL38, RpS17, EMC10, kraken, CG18011, CG4066, dtn, beta4GalT7, iPLA2-VIA, RpL10,
hyd, cactin, CG5910, CG2694, Cbl, Mys45A, CG10139, Gart, CG33331, CG16812, Creld, CG31909, Usp5, GCS2alpha, unk, CG7049, CG7945, Gprk1, Atg13, MESR4, CG32809, dco, dom, Jon65Aii, CG3626,
CG2006, MED17, Men, AspRS-m, Nop17l, Dip-B, CG13217, Fatp3, ASPP, CG4465, Dci, DCTN3-p24, sno, CG9839, Snx6, ND-MWFE, rt, CG7029, Pgam5, Twdlalpha, Shmt, CSN8, Ctu1, Sirt4, Axn,
mRpL20, Rpp14b, CG32243, Dgp-1, CG34125, Hmr, PGRP-LC, CG17486, FANCI, CG6012, GlnRS, alt, CG11737, CG34277, nero, TBC1D5, eIF3c, Nost, SMC1, CG31875, mge, CG11050, CG4497, AMPdeam, CG13698,
CG14767, CG17778, CG10597, gw, Arpc5, Pdss2, CG17944, CG9467, Hydr1, jumu, akirin, Pli, sw, Eb1, Samtor, CG4860, Cpr65Au, CG13197, wap, Eo, CG31344, Nufip, Pyroxd1, arx, CG16717,
maca, mms4, CG13288, REPTOR-BP, CG14635, CG32240, Cpr23B, CG8379, cib, Rpi, trbl, Bx42, CG15263, Rpp25, primo-1, CG8939, CG17141, ksh, CTCF, gig, FBgn0036660, krz, CG14971, Bin1, Prp19,
Ndfip, Pcyt1, Hexim, larp, CG42795, CG2004, CG13829, Pka-C3, Ucp4A, fru, sll, vg, CG15544, Naa20B, Sbp2, TMEM216, snu, Duba, Cpr47Eg, CG4660, CG5382, lncRNA:CR32027, CG31274, RpS20, Elo68beta,
CG9406, Rad60, FBgn0035416, Nup154, Spt, mtTFB2, CG31278, Drat, YL-1, Inx2, CG32221, CG9154, Ptth, CG42381, Strump, CG13310, esc, Kots, Reck, CG10286, Dip-C, SrpRalpha, CG7369, Bcs1, CG5500,
Coq6, CG15894, myd, CG33981, CycJ, Xrcc2, nudC, Fili, CG15528, M1BP, Uxs, CG6179, CG30491, Shawn, egh, Rai1, CG8892, CG7755, Cyfip, CG4911, Slu7, CG33462, FBgn0002607, CkIIalpha, CG32344,
PGS1, mys, MESK4, Ttc7, bc10, uno, Os-C, CG18178, CG12851, phr, Mical, eca, Actbeta, Rpp21, CG10211, mRpL17, Nct, FBgn0038035, CG10011, Dg, CG4854, CG2182, Ubr3, Cul6, Eglp3,
Rab3-GAP, Gk1, Nep2, Patsas, l(2)dtl, dnc, CG33639, mRpL45, CG42239, CG12909, Usp16-45, MESK2, CG8173, fh, sea, dod, FBgn0035195, Rh5, CG31681, Pbp45, CG9667, CG7296, CG1407, Vta1, GILT1,
vis, mop, CG32473, Atac2, CG8642, CG15529, CG12253, Naa40, CG9040, CG14324, sip1, CG14879, Pgant6, CG8031, UQCR-6.4, mRpL43, T48, Dll, kra, wts, Usp30, DCP1, Srp68, eIF3d1, RhoGAP16F,
Wwox, CG15888, DIP-epsilon, CG31111, CG9915, CG9449, Rab39, inaF-C, rols, levy, CG12991, Mef2, Lsm12a, CG14710, ND-51, Fibp, betaGlu, CG9175, CG3420, CG8924, CG34223, CG11600, mRpL4, CG8668, klar,
dap, CG13177, rogdi, Dus2, CG6610, CG14079, Schip1, Tbp, CG6497, nSyb, CG13630, mars, FBgn0033059, CG14314, Plap, Abp1, fwe, Nup62, Caper, PNKP, pira, MESR6, dnd, Abi, Rab27,
NimA, MetRS-m, CG30122, CG6044, CG11362, CG3732, Ras64B, Jhbp4, CG33322, CG17660, SdhC, pita, CG3700, Roc1a, Stoml2, CG6283, CG5973, CG17612, CG31626, ver, Gcn2, AANATL5, ppk5, dpr19, CG9062,
DNAlig1, CG10512, cup, CG13751, phtf, CG2608, Osi8, CG3104, Trpgamma, Gle1, FBgn0025683, BORCS6, Naa15-16, CG4829, Elp2, ATPsynCF6, CG16721, PGRP-LA, AP-1-2beta, CG10973, CG1074, RtGEF, CG8578, CG7006, Vps51,
Cmpk, spz5, Topors, pch2, CG3651, Npc2b, Gos28, CG33144, Klc, EMRE, Sirt2, sei, CG3407, Cog4, SMC3, Rad51D, CG5770, swm, rudhira, nAChRalpha6, Vrp1, spz6, CG11920, rho-6, Or92a,
CG1486, rngo, NP15.6, f, CG6621, CG9812, Gas41, CG13067, CG6028, Oseg2, nom, CG17528, Ltn1, CG8675, Adck5, cmet, CG8320, deltaCOP, Scgbeta, Su(var)205, CG34308, FBgn0036998, park, Spindly, CG34334,
Sap47, Dhdds, Acsf2, Ppcdc, Mur11Da, PH4alphaEFB, Ogdh, CG6602, CG30089, CG12155, CG3078, IA-2, pr, msd1, CG15126, Mpp6, CG33203, apn, Taf5, jub, Prosbeta1, Mur2B, Frl, asun, CG42559,
CG34179, CG11828, CG7215, beta3GalTII, Rab18, CG11710, pes, NAT1, sli, CG18428, BCL7-like, Tom20, Gabat, AP-2alpha, CG2736, Best1, FucTB, BRWD3, eRF1, CG31955, Sik3, Vha36-1, CG34345, RpL10Ab, ncd,
Nuak, Prosalpha1, Dhpr, l(3)72Dp, VepD, Rrp1, Rcd5, CG7409, CG8833, DIP-iota, emb, CG33270, AhcyL1, CG30467, CG13398, Trm1, CG33299, PolE2, yellow-e3, Zif, vib, Septin2, CG10958, Flad1, Eogt,
APC10, Lztr1, CG1637, CG4839, HINT1, CG9008, CG13203, Dscam2, CG15040, CG4022, CG17260, Snx3, Iml1, Argp, CG7102, CG14130, FBgn0033342, gish, Dtg, Sbat, RpL41, Fpps, CG5068, CG4440, CG42588,
CG1824, Nph, FBgn0039177, CG5355, CG11122, MYPT-75D, Prp39, CG31279, Utx, Nup93-1, Br140, Uvrag, NTPase, Prosap, Atx-1, Mlh1, CG7556, mRpS11, CG42747, Ubi-p63E, CG31075, Srp9, Edc3, CG34315, Rnp4F,
lark, CG14985, CG14929, Orai, Gr89a, CG18213, CG7227, CG2975, CycE, Mov10, Ada2b, Listericin, GABPI, CG34231, CG12395, S6KL, CG14052, Syx6, CG9577, Ir67a, CG32599, lbk, Remo, Taz, CR14033,
CG10209, CG10265, PDZ-GEF, CG5114, qtc, CG15336, CG30389, lds, Spt5, Vps33B, Taf8, IKKbeta, Tctp, Keap1, Calr, Myt1, NC2beta, Mvb12, FBgn0036999, CG8152, CG1103, CG4455, bves, Patj, ec,
Start1, vkg, Smug, tara, INPP5E, Src64B, ari-1, CG34205, Tsp42Ef, CG15107, loj, Slip1, Wdr81, Cdep, Apt1, msl-1, CG34393, CG5011, Rrp45, CG31381, CG3156, Dhps, ubl, ana2, Ifrd1,
CG8838, spas, CG34228, Fs(2)Ket, CG32301, Pez, krimp, CG7506, CG5181, rk, msb1l, Ibf1, Unc-76, vir, Crk, Nasp, p130CAS, Rnf11, FBgn0027885, SmF, CG14377, CG9948, CG14696, Brd8, Arl1,
CG34296, CG5762, Hmbs, Nrg, CCT5, CG4714, Tango14, PIG-X, Spn88Eb, CG4041, lin, CG6712, beta-PheRS, sinu, CheA56a, CG5592, Vps13B, ssp2, CG14400, PQBP1, Stt3B, Pisd, Dok, CG1737, Cdk8,
Pp2A-29B, CG32432, CG5886, BckdhA, mib1, p24-2, CG34242, a6, CG16865, CG33463, Jwa, CG12301, eEFSec, Polr2L, CG17768, CPT2, PGRP-LB, Ance, Nubp1, xit, CG31752, sstn, Rpn10, lili, CG30369,
shv, CG12877, GMF, CG14153, Dlip2, FBgn0013984, Arfrp1, eIF2Bepsilon, CG11398, CG14341, CG18094, CG14829, CG31076, AQP, Dp1, CG9391, CG31337, Lrr47, Bicra, CG18048, superdeath, Dhx15, CG12986, CR15345, cbt,
CG4707, Egfr, Cadps, pinta, U2af50, chm, Fer2LCH, Tsen54, l(1)G0289, CG8526, CG32579, CG5065, Usp7, Nacalpha, Nrx-IV, RhoBTB, CG32817, CG5880, CG32176, CG30091, CG17974, RhoGAP68F, SWIP, Nckx30C, Past1,
CR31953, FBgn0038052, RYBP, CG9663, CG11382, CG34288, ND-13A, Arp3, mRRF1, CG11581, Aprt, Hrb87F, CG1354, Targ2, nclb, Sec3, Hrb27C, Wdr62, Naa20A, CG7168, eIF3l, Cds, Acsx1L, CG32795, RpLP2,
Smurf, CYLD, CG14851, Ctl1, CG15916, FBgn0003887, vls, Boot, Pmvk, TfIIB, Mgstl, Cox17, FBgn0003732, CG6254, SecS, CG15117, FBgn0028336, CG14292, MFS16, CG34244, CG42304, Spp, CG3085, Nnp-1, Lpt,
CG8237, Gint3, Hsc70-5, CG12355, beag, Arpc3A, alpha-Man-Ib, CG10077, CG8661, FBgn0259234, Ahcy, tor, CG15084, mRpS22, Tsp86D, CG3065, Nmdmc, shn, CG7550, kel, Rad17, smg, CG34021, RpL39, CG18766,
bs, Cpes, CtsF, Myd88, Alg2, CG1468, fal, FBgn0028974, CG6567, CG32638, CG6299, CG4045, CG2698, dib, CG12643, CG1418, CG12310, CG32832, PSMG1, Wsck, Drep4, NitFhit, CG31638, msd5, mRpS10,
CG16974, Tom70, CG4942, CG31855, RNaseX25, CG14450, Mulk, CG11608, CG2712, mldr, anox, blp, CG13982, ast, Dcps, ash2, kst, CDK2AP1, CG32100, wcd, CG13876, CG4880, CG13689, Afti, CIAPIN1,
RhoL, Cat, cana, LysC, Ric, CG31406, Prim2, CG11590, CG13949, RpL12, CG42258, CG1840, Der-1, Hpf1, RpS28-like, rdx, CG7950, CR31054, CG31360, SkpD, Kr-h2, yki, Kdsr, Lnk, Cdk4,
Pis, Sbf, thoc6, Npc2e, FIG4, Mocs1, CG42306, CG1492, key, CG7692, barc, PolG1, awd, mRpS7, jet, CG8839, CG34029, ana3, tra, Fis1, Sou, MAN1, adp, Jon74E, Obp73a,
Bet5, tous, Sld5, Sas-4, Oseg6, Nup358, CG9067, FBgn0035707, Mst84Dc, CG32633, CG4743, gammaTub23C, btn, Zpr1, CG5895, Rbfox1, Nup98-96, CG5087, Chd1, CG7453, CG13005, CG15628, gdl-ORF39, CG33958, CG7328,
CG11089, MED27, CG11537, Pax, CG8159, MFS10, CG33230, FBgn0021818, Ptpmeg, CG6180, thoc5, mRpS2, CG14932, FBgn0083984, Pbp49, meigo, Fancl, CG12531, Dpm2, Cdc27, CG7985, GAPsec, CG2059, CG3500, sra,
kappaB-Ras, CG11560, CG9967, Ythdf, CG13501, CG8569, CG13086, Anp, CG32447, Eglp4, Taf7, Syt14, Grip71, La, Ns4, kuz, ben, dj-1beta, CG13376, Slob, RpL38, CG11291, FBgn0262735, Tsen15, Rab4,
OdsH, robl22E, CG12379, CG13575, Tbcd, CG12945, CG16957, magu, Trf, Tom40, CkIIbeta, FBgn0040625, CG31441, ND-B14.7, CG4957, LSm-4, achi, CG1092, RanBP3, RpS21, SP1173, Sf3a1, CG34310, CG12194, Wdr59,
CG13551, tut, Tao, CG30428, CG14478, Sf3b5, Art3, CG30392, Rtca, CG13028, CG10340, Lamp1, CG9631, Socs36E, Dysb, CG12362, CG10214, MRP, CG13887, RhoGAP1A, janA, GstS1, dob, SCAR, dbr,
Rab8, bou, CG15306, rasp, Sry-beta, wapl, Uev1A, CG8861, Rac1, CG10163, CG12974, Ing5, RpL35, bt, CG2310, CG6073, FBgn0259247, disp, CtBP, clu, CG9132, mRpL36, spict, Sec31, CG9304,
CG13919, primo-2, CG3309, spir, CG5447, Spn55B, CG14186, CG15390, ssh, ETHR, CG10137, IntS3, CG11123, Dus4, jagn, mus101, cad, grp, CG4101, Dys, CG3251, nmd, CG8026, mRpL40, TM9SF4,
Alr, Hen1, 14-3-3epsilon, CG14262, CG5968, CG32163, EMC1, Drep2, mib2, FBgn0032915, SF2, Atg18b, CG2852, Taf10b, Acbp3, cort, Cdc14, Use1, Tim9b, Hipk, CG11811, FBgn0086899, CG14395, eff, Hacl,
Act5C, Mst85C, Usp10, Cyp1, Nt5c, Vps50, Idh, CG8613, CG33969, Glyp, CG11961, CG3337, CG32152, gkt, CG8765, CG42615, CG17271, Zip48C, CG15125, Lcch3, l(2)09851, FBgn0032340, IscU, Lcp3, sub,
Trc8, Obp99b, mdy, woc, Dref, CG17266, msi, CG14321, CG5828, CG6928, Hmgs, PVRAP, CG6686, CG32095, Rpt2, Rnb, LysRS, CG15594, Rpn12, CG8858, Kul, Arfip, CG32267, CG7236, Aef1,
Zip89B, mbm, CG3097, Cdk9, Argl, DEF8, Syx7, Fer1, MED20, CG15141, Cont, CG1077, CG42245, Ost48, Crz, Fen1, Ptip, CG6843, Hph, chic, UQCR-C1, CG11309, Cen, CG2991, CG3703,
P5cr, IleRS, Jasper, CG12783, Xpac, CG9917, AstA-R1, yrt, Nadk1b, hrm, witty, garz, Nurf-38, CG33306, CG4174, Vps53, RabX5, CG3301, mRNA-cap, CG10035, lbm, c12.1, CG15213, mus312, CG7130,
htk, Ip259, CG33771, Orc3, strat, l(3)mbn, Ack, CG9107, CG12118, toc, PIG-Wa, CG17019, CG31206, pyx, CG10936, CG10959, EMC2B, CG9988, CG5126, CG8460, porin, CG1239, CG5850, CG15536, HipHop,
CG4042, Diedel, nSMase, rdgBbeta, CG15043, CG5377, SmydA-8, CG3038, VhaAC39-2, TppII, mthl3, Dscam3, ena, CG34267, CG1622, TwdlG, Pfdn5, CG14683, drpr, Phb1, Nf1, CG1927, CG6813, mRpL3, ND-30,
CG13299, FBgn0015324, PolZ1, CG5916, SMSr, CG12942, Nt5a, PIG-U, CG14711, rod, Pi4KIIalpha, Rrp42, Tango10, Lcp65Ag3, Raf, Exd2, Sce, CG12728, galectin, Kap-alpha1, BHD, sel, CG30344, vlc, Uba3,
Arglu1, Ddrgk1, CG31041, ana1, CG34323, EcR, ERp44, Mrtf, cin, Lhr, Sply, CG7407, CG30195, CG13204, TfIIA-S, Lst8, CG32706, mim, lqfR, CG4615, CG5276, CG17145, ATPsynB, ND-B12, CG7668,
CG4390, FBgn0000409, CG17097, CG7341, CG2147, Prx5, Coq7, uzip, tra2, Fadd, DhpD, Drsl6, CG12868, NANS, CG30484, Upf3, ms(3)K81, CG5521, CG32641, L2HGDH, CG15249, CG13045, ifc, DAAM, nAChRbeta3,
CG15812, HemK1, ens, CG8249, Trf4-1, velo, Rpn5, CG10749, CG3448, MCU, Irbp18, CG1640, rdhB, Ublcp1, CG6000, Smyd5, Arf6, CG42700, CG6707, dpr14, CG10038, CG30159, Vps28, CG14442, AspRS,
Tango5, ND-13B, Dnah3, Uqcc1, hid, Surf6, GstE13, ATP7, FBgn0031781, csul, SkpB, spz, CG14414, CG4968, RpS15Ab, CG10674, CG15515, CG16896, CG14667, Pur-alpha, ras, tyf, alphaSnap, Cpr49Ae, link,
MCPH1, Madm, lsn, CG10353, CG14005, skd, CG17376, CG1309, row, CG6878, Cse1, AsnRS-m, Prp5, BTBD9, FBgn0030294, THADA, UQCR-14, Vps13, IntS1, CG14352, IPIP, CG11504, loqs, CG11594, Enoph,
lectin-24Db, bam, Ets97D, Ggamma1, CG31301, CG9231, SecCl, Stat92E, PNPase, CG10445, mri, Rlip, Elp1, CG2680, CG3662, CG5913, Tmtc3, me31B, AANATL3, Mkrn1, Atg5, CG34203, CG8679, mfr, Rpt3R,
CG14174, Slh, GlcT, Ire1, CG32452, MICU1, trsn, flw, Nhe2, CG4306, Fgop2, RpL36, Gcna, oaf, Sec5, lig, Gp210, CG33272, Opa1, CG8726, vir-1, pain, CG5815, FBgn0029899, CG15404,
CG4853, Pepck2, ND-B18, Hacd1, 14-3-3zeta, B52, ppl, Ugt303B2, Ibf2, DIP-theta, baz, D1, Jon65Ai, CG5727, fray, jdp, nudE, CG4537, Swip-1, squ, cv, sbr, Act57B, Lk, mei-S332,
CG8028, Atg6, CG5418, TBPH, RpL8, Jon66Cii, RpL22, CG11134, RecQ4, Ssu72, Kap3, Flo2, alphaTub84B, ebd1, Prp40, Prosbeta3, Cnot4, CG12818, mod, app, Leash, e(y)3, CG8818, PIG-N, CG3511,
SiaT, CG11178, CycB3, RfC3, Best2, Ent1, Cul1, zetaCOP
